Glycerolipid metabolism in Escherichia coli
Subsystem of Escherichia_coli_MG1655_HMOs (BioModels MODEL2405300001), a genome-scale metabolic model of Escherichia coli. It holds 7 reactions and 13 genes.
The model assigns no subsystems; reactions are grouped by the KEGG pathway of their KEGG reaction, so a group may be only a fragment of its pathway.

1. Alcohol dehydrogenase (glycerol) (ALCD19), EC 1.1.1.21, 1.1.1.72
   D-Glyceraldehyde + H+ + NADH <-> Glycerol + NAD+  (cytosol)
   Genes: NP_414890.1 or NP_415757.1 or NP_415995.4

2. Alcohol dehydrogenase  glycerol  NADP (ALCD19y), EC 1.1.1.2, 1.1.1.21, 1.1.1.372, 1.1.1.72
   D-Glyceraldehyde + H+ + NADPH <-> Glycerol + NADP+  (cytosol)
   Genes: NP_414953.2 or YP_025305.1

3. Glycerol dehydrogenase (GLYCDx), EC 1.1.1.6
   Glycerol + NAD+ -> Dihydroxyacetone + H+ + NADH  (cytosol)
   Genes: NP_415132.1 or NP_418380.4

4. Dihydroxyacetone kinase (DHAK), EC 2.7.1.29
   ATP + Dihydroxyacetone -> ADP + Dihydroxyacetone phosphate + H+  (cytosol)
   Genes: NP_418715.2

5. Glycerol kinase (GLYK), EC 2.7.1.30
   ATP + Glycerol -> ADP + Glycerol 3-phosphate + H+  (cytosol)
   Genes: NP_418361.1

6. Glycerol-3-phosphatase (G3PT), EC 3.1.3.2, 3.1.3.21
   Glycerol 3-phosphate + H2O -> Glycerol + Phosphate  (cytosol)
   Genes: NP_415201.1 or NP_415343.1

7. Glycerate kinase (GLYCK), EC 2.7.1.31
   ATP + (R)-Glycerate -> 3-Phospho-D-glycerate + ADP + H+  (cytosol)
   Genes: NP_415047.1 or NP_417593.4

Genes: NP_414890.1, NP_415757.1, NP_415995.4, NP_414953.2, YP_025305.1, NP_418715.2, NP_415201.1, NP_415343.1, NP_415132.1, NP_418380.4, NP_415047.1, NP_417593.4, NP_418361.1